Pathway figure: Modularisation of published and novel models toward a complex KIR2DL4 pathway in pbNK cell
Paper: Modularisation of published and novel models toward a complex KIR2DL4 pathway in pbNK cell. Nurul Izza Ismail, et al. MethodsX. 2022;9:101760. PMC9237949, F1
Text mining of the figure suggests these Homo sapiens genes: HLA-G, KIR2DL4, SYK, LYN, GRB2, CA1

Caption: Schematic representation of TNFα and IFNγ secretions induced by HLA-G signalling pathway. Soluble HLA-G has been known to be a ligand for KIR2DL4. Soluble HLA-G originates from cell surface-bound HLA-G. Metalloproteinase (a protease enzyme) is responsible for the cleavage/release of HLA-G from the surface. The experimental setting used to fit the data also used soluble HLA-G to stimulate KIR2DL4. In our model, we assumed that the HLA-G that binds to KIR2DL4 is soluble HLA-G. The transient passage of endocytosed KIR2DL4 receptor at the cell surface occurs when an NK cell is activated by IL-2 is sufficient to capture soluble HLA-G and transport it to the endosomes. The endocytosed HLA-G/KIR2DL4 complex recruits FCεRIγ and aggregate FCεRIγ. FCεRIγ activation is known to induce phosphoinositide 3-kinase (PI3K) ,. PI3K-mediated production of phosphatidylinositol 3,4,5-triphosphate (PtdIns(3,4,5)P3) allosterically enhances PLC activity downstream. This early signalling pathway then activates the NFAT futile cycle and initiates the regulation of IFNγ and TNFα secretion in NK cells.
